Pathway figure: Diagram of the de novo synthesis pathway of vitamin-B1
Paper: Proteorhodopsin light-enhanced growth linked to vitamin-B1 acquisition in marine Flavobacteria. Laura Gómez-Consarnau, et al. ISME J. 2016 May;10(5):1102-1112. PMC5029205, F3
Automatic matches of the figure's words to Homo sapiens gene names (unchecked): EMP1, TXNIP, IMMT, ACAT1

Caption: Diagram of the de novo synthesis pathway of vitamin-B1. Green, orange and red boxes indicate the presence of the specific genes in DSW-1T, MED134 and PRO95, respectively. The red dashed lines indicate transport functions. Question marks indicate that those genes have not been found but would be expected to be present in the genomes.
